MNXR193713: lipopolysaccharide 3-alpha-galactosyltransferase

Reaction: UDP + galactosyl-(1->3)-[galactosyl-(1->6)]-glucosyl-(1->3)-(heptosyl)3-Kdo2-lipid A-bisphosphate + H(+) = UDP-alpha-D-galactose + galactosyl-(1->6)-glucosyl-(1->3)-(heptosyl)3-Kdo2-lipid A-bisphosphate (E. coli)
Mass and charge balanced.
Compounds:
- UDP (MNXM1102128; chebi:58223), C9H11N2O12P2, charge -3, SMILES O=C1C=CN([C@@H]2O[C@H](COP(=O)([O-])OP(=O)([O-])[O-])[C@@H](O)[C@H]2O)C(=O)N1
- galactosyl-(1->3)-[galactosyl-(1->6)]-glucosyl-(1->3)-(heptosyl)3-Kdo2-lipid A-bisphosphate (MNXM1132770; metacycM:CPD-24154), C149H260N2O78P4, charge -10, SMILES CCCCCCCCCCCCCC(=O)O[C@H](CCCCCCCCCCC)CC(=O)O[C@@H]1[C@@H](NC(=O)C[C@@H](CCCCCCCCCCC)OC(=O)CCCCCCCCCCC)[C@H](OC[C@H]2O[C@H](OP(=O)([O-])[O-])[C@H](NC(=O)C[C@H](O)CCCCCCCCCCC)[C@@H](OC(=O)C[C@H](O)CCCCCCCCCCC)[C@@H]2O)O[C@H](CO[C@]2(C(=O)[O-])C[C@@H](O[C@]3(C(=O)[O-])C[C@@H](O)[C@@H](O)[C@@H]([C@H](O)CO)O3)[C@@H](O[C@H]3O[C@H]([C@@H](O)CO)[C@@H](OP(=O)([O-])[O-])[C@H](O[C@H]4O[C@H]([C@H](O)CO[C@H]5O[C@H]([C@@H](O)CO)[C@@H](O)[C@H](O)[C@@H]5O)[C@@H](OP(=O)([O-])[O-])[C@H](O[C@H]5O[C@H](CO[C@H]6O[C@H](CO)[C@H](O)[C@H](O)[C@H]6O)[C@@H](O)[C@H](O[C@H]6O[C@H](CO)[C@H](O)[C@H](O)[C@H]6O)[C@H]5O)[C@@H]4O)[C@@H]3O)[C@@H]([C@H](O)CO)O2)[C@H]1OP(=O)([O-])[O-]
- H(+) (MNXM1; mnx:PROTON), H, charge 1, SMILES [H+]
- UDP-alpha-D-galactose (MNXM1104754; chebi:66914), C15H22N2O17P2, charge -2, SMILES O=C1C=CN([C@@H]2O[C@H](COP(=O)([O-])OP(=O)([O-])O[C@H]3O[C@H](CO)[C@H](O)[C@H](O)[C@H]3O)[C@@H](O)[C@H]2O)C(=O)N1
- galactosyl-(1->6)-glucosyl-(1->3)-(heptosyl)3-Kdo2-lipid A-bisphosphate (E. coli) (MNXM1372554; metacycM:CPD0-936), C143H250N2O73P4, charge -10, SMILES CCCCCCCCCCCCCC(=O)O[C@H](CCCCCCCCCCC)CC(=O)O[C@@H]1[C@@H](NC(=O)C[C@@H](CCCCCCCCCCC)OC(=O)CCCCCCCCCCC)[C@H](OC[C@H]2O[C@H](OP(=O)([O-])[O-])[C@H](NC(=O)C[C@H](O)CCCCCCCCCCC)[C@@H](OC(=O)C[C@H](O)CCCCCCCCCCC)[C@@H]2O)O[C@H](CO[C@]2(C(=O)[O-])C[C@@H](O[C@]3(C(=O)[O-])C[C@@H](O)[C@@H](O)[C@@H]([C@H](O)CO)O3)[C@@H](O[C@H]3O[C@H]([C@@H](O)CO)[C@@H](OP(=O)([O-])[O-])[C@H](O[C@H]4O[C@H]([C@H](O)CO[C@H]5O[C@H]([C@@H](O)CO)[C@@H](O)[C@H](O)[C@@H]5O)[C@@H](OP(=O)([O-])[O-])[C@H](O[C@H]5O[C@H](CO[C@H]6O[C@H](CO)[C@H](O)[C@H](O)[C@H]6O)[C@@H](O)[C@H](O)[C@H]5O)[C@@H]4O)[C@@H]3O)[C@@H]([C@H](O)CO)O2)[C@H]1OP(=O)([O-])[O-]
EC numbers: 2.4.1.44 (lipopolysaccharide 3-alpha-galactosyltransferase)

The same reaction in each source database:
- MetaCyc RXN-22172: UDP-alpha-D-galactose + galactosyl-(1->6)-glucosyl-(1->3)-(heptosyl)3-Kdo2-lipid A-bisphosphate (E. coli) => galactosyl-(1->3)-[galactosyl-(1->6)]-glucosyl-(1->3)-(heptosyl)3-Kdo2-lipid A-bisphosphate + UDP + H+
